# Deacylation: reactions of human microbiome metabolites

Source: MiMeDB, the Microbial Metabolites Database

## Reactions (main precursor => main product)
CL(15:1(11Z)/15:1(11Z)/18:1(9Z)/20:1(13Z)) => 2-MLCL(15:1(11Z)/0:0/18:1(9Z)/20:1(13Z)); enzyme: Cardiolipin-specific deacylase 1, mitochondrial; found in 2 microbes, among them Saccharomyces cerevisiae, Schizosaccharomyces pombe; source RHEA
CL(15:1(11Z)/15:1(11Z)/18:1(9Z)/22:0) => 2-MLCL(15:1(11Z)/0:0/18:1(9Z)/22:0); enzyme: Cardiolipin-specific deacylase 1, mitochondrial; found in 2 microbes, among them Saccharomyces cerevisiae, Schizosaccharomyces pombe; source RHEA
CL(15:1(11Z)/15:1(11Z)/18:1(9Z)/22:1(11Z)) => 2-MLCL(15:1(11Z)/0:0/18:1(9Z)/22:1(11Z)); enzyme: Cardiolipin-specific deacylase 1, mitochondrial; found in 2 microbes, among them Saccharomyces cerevisiae, Schizosaccharomyces pombe; source RHEA
CL(15:1(11Z)/15:1(11Z)/18:1(9Z)/22:1(9Z)) => 2-MLCL(15:1(11Z)/0:0/18:1(9Z)/22:1(9Z)); enzyme: Cardiolipin-specific deacylase 1, mitochondrial; found in 2 microbes, among them Saccharomyces cerevisiae, Schizosaccharomyces pombe; source RHEA
CL(15:1(11Z)/15:1(11Z)/18:1(9Z)/24:0) => 2-MLCL(15:1(11Z)/0:0/18:1(9Z)/24:0); enzyme: Cardiolipin-specific deacylase 1, mitochondrial; found in 2 microbes, among them Saccharomyces cerevisiae, Schizosaccharomyces pombe; source RHEA
CL(15:1(11Z)/15:1(11Z)/18:1(9Z)/24:1(11Z)) => 2-MLCL(15:1(11Z)/0:0/18:1(9Z)/24:1(11Z)); enzyme: Cardiolipin-specific deacylase 1, mitochondrial; found in 2 microbes, among them Saccharomyces cerevisiae, Schizosaccharomyces pombe; source RHEA
CL(15:1(11Z)/15:1(11Z)/18:1(9Z)/24:1(9Z)) => 2-MLCL(15:1(11Z)/0:0/18:1(9Z)/24:1(9Z)); enzyme: Cardiolipin-specific deacylase 1, mitochondrial; found in 2 microbes, among them Saccharomyces cerevisiae, Schizosaccharomyces pombe; source RHEA
CL(15:1(11Z)/15:1(11Z)/20:0/20:1(11Z)) => 2-MLCL(15:1(11Z)/0:0/20:0/20:1(11Z)); enzyme: Cardiolipin-specific deacylase 1, mitochondrial; found in 2 microbes, among them Saccharomyces cerevisiae, Schizosaccharomyces pombe; source RHEA
CL(15:1(11Z)/15:1(11Z)/20:0/20:1(13Z)) => 2-MLCL(15:1(11Z)/0:0/20:0/20:1(13Z)); enzyme: Cardiolipin-specific deacylase 1, mitochondrial; found in 2 microbes, among them Saccharomyces cerevisiae, Schizosaccharomyces pombe; source RHEA
CL(15:1(11Z)/15:1(11Z)/20:0/22:0) => 2-MLCL(15:1(11Z)/0:0/20:0/22:0); enzyme: Cardiolipin-specific deacylase 1, mitochondrial; found in 2 microbes, among them Saccharomyces cerevisiae, Schizosaccharomyces pombe; source RHEA
CL(15:1(11Z)/15:1(11Z)/20:0/22:1(11Z)) => 2-MLCL(15:1(11Z)/0:0/20:0/22:1(11Z)); enzyme: Cardiolipin-specific deacylase 1, mitochondrial; found in 2 microbes, among them Saccharomyces cerevisiae, Schizosaccharomyces pombe; source RHEA
CL(15:1(11Z)/15:1(11Z)/20:0/22:1(9Z)) => 2-MLCL(15:1(11Z)/0:0/20:0/22:1(9Z)); enzyme: Cardiolipin-specific deacylase 1, mitochondrial; found in 2 microbes, among them Saccharomyces cerevisiae, Schizosaccharomyces pombe; source RHEA
CL(15:1(11Z)/15:1(11Z)/20:1(11Z)/22:0) => 2-MLCL(15:1(11Z)/0:0/20:1(11Z)/22:0); enzyme: Cardiolipin-specific deacylase 1, mitochondrial; found in 2 microbes, among them Saccharomyces cerevisiae, Schizosaccharomyces pombe; source RHEA
CL(15:1(11Z)/15:1(11Z)/20:1(11Z)/22:1(11Z)) => 2-MLCL(15:1(11Z)/0:0/20:1(11Z)/22:1(11Z)); enzyme: Cardiolipin-specific deacylase 1, mitochondrial; found in 2 microbes, among them Saccharomyces cerevisiae, Schizosaccharomyces pombe; source RHEA
CL(15:1(11Z)/15:1(11Z)/20:1(11Z)/22:1(9Z)) => 2-MLCL(15:1(11Z)/0:0/20:1(11Z)/22:1(9Z)); enzyme: Cardiolipin-specific deacylase 1, mitochondrial; found in 2 microbes, among them Saccharomyces cerevisiae, Schizosaccharomyces pombe; source RHEA
CL(15:1(11Z)/15:1(11Z)/20:1(13Z)/22:0) => 2-MLCL(15:1(11Z)/0:0/20:1(13Z)/22:0); enzyme: Cardiolipin-specific deacylase 1, mitochondrial; found in 2 microbes, among them Saccharomyces cerevisiae, Schizosaccharomyces pombe; source RHEA
CL(15:1(11Z)/15:1(11Z)/20:1(13Z)/22:1(11Z)) => 2-MLCL(15:1(11Z)/0:0/20:1(13Z)/22:1(11Z)); enzyme: Cardiolipin-specific deacylase 1, mitochondrial; found in 2 microbes, among them Saccharomyces cerevisiae, Schizosaccharomyces pombe; source RHEA
CL(15:1(11Z)/15:1(11Z)/20:1(13Z)/22:1(9Z)) => 2-MLCL(15:1(11Z)/0:0/20:1(13Z)/22:1(9Z)); enzyme: Cardiolipin-specific deacylase 1, mitochondrial; found in 2 microbes, among them Saccharomyces cerevisiae, Schizosaccharomyces pombe; source RHEA
CL(15:1(11Z)/15:1(9Z)/15:1(11Z)/15:1(11Z)) => 2-MLCL(15:1(11Z)/15:1(11Z)/15:1(11Z)/0:0); enzyme: Cardiolipin-specific deacylase 1, mitochondrial; found in 2 microbes, among them Saccharomyces cerevisiae, Schizosaccharomyces pombe; source RHEA
CL(15:1(11Z)/15:1(9Z)/15:1(11Z)/15:1(9Z)) => 2-MLCL(15:1(11Z)/0:0/15:1(11Z)/15:1(9Z)); enzyme: Cardiolipin-specific deacylase 1, mitochondrial; found in 2 microbes, among them Saccharomyces cerevisiae, Schizosaccharomyces pombe; source RHEA
CL(15:1(11Z)/15:1(9Z)/15:1(11Z)/23:1(11Z)) => 2-MLCL(15:1(11Z)/0:0/15:1(11Z)/23:1(11Z)); enzyme: Cardiolipin-specific deacylase 1, mitochondrial; found in 2 microbes, among them Saccharomyces cerevisiae, Schizosaccharomyces pombe; source RHEA
CL(15:1(11Z)/15:1(9Z)/15:1(11Z)/23:1(9Z)) => 2-MLCL(15:1(11Z)/0:0/15:1(11Z)/23:1(9Z)); enzyme: Cardiolipin-specific deacylase 1, mitochondrial; found in 2 microbes, among them Saccharomyces cerevisiae, Schizosaccharomyces pombe; source RHEA
CL(15:1(11Z)/15:1(9Z)/15:1(11Z)/25:0) => 2-MLCL(15:1(11Z)/0:0/15:1(11Z)/25:0); enzyme: Cardiolipin-specific deacylase 1, mitochondrial; found in 2 microbes, among them Saccharomyces cerevisiae, Schizosaccharomyces pombe; source RHEA
CL(15:1(11Z)/15:1(9Z)/15:1(11Z)/25:1(11Z)) => 2-MLCL(15:1(11Z)/0:0/15:1(11Z)/25:1(11Z)); enzyme: Cardiolipin-specific deacylase 1, mitochondrial; found in 2 microbes, among them Saccharomyces cerevisiae, Schizosaccharomyces pombe; source RHEA
CL(15:1(11Z)/15:1(9Z)/15:1(11Z)/25:1(9Z)) => 2-MLCL(15:1(11Z)/0:0/15:1(11Z)/25:1(9Z)); enzyme: Cardiolipin-specific deacylase 1, mitochondrial; found in 2 microbes, among them Saccharomyces cerevisiae, Schizosaccharomyces pombe; source RHEA
CL(15:1(11Z)/15:1(9Z)/15:1(11Z)/27:0) => 2-MLCL(15:1(11Z)/0:0/15:1(11Z)/27:0); enzyme: Cardiolipin-specific deacylase 1, mitochondrial; found in 2 microbes, among them Saccharomyces cerevisiae, Schizosaccharomyces pombe; source RHEA
CL(15:1(11Z)/15:1(9Z)/15:1(11Z)/27:1(11Z)) => 2-MLCL(15:1(11Z)/0:0/15:1(11Z)/27:1(11Z)); enzyme: Cardiolipin-specific deacylase 1, mitochondrial; found in 2 microbes, among them Saccharomyces cerevisiae, Schizosaccharomyces pombe; source RHEA
CL(15:1(11Z)/15:1(9Z)/15:1(11Z)/27:1(9Z)) => 2-MLCL(15:1(11Z)/0:0/15:1(11Z)/27:1(9Z)); enzyme: Cardiolipin-specific deacylase 1, mitochondrial; found in 2 microbes, among them Saccharomyces cerevisiae, Schizosaccharomyces pombe; source RHEA
CL(15:1(11Z)/15:1(9Z)/15:1(9Z)/15:1(11Z)) => 2-MLCL(15:1(11Z)/0:0/15:1(9Z)/15:1(11Z)); enzyme: Cardiolipin-specific deacylase 1, mitochondrial; found in 2 microbes, among them Saccharomyces cerevisiae, Schizosaccharomyces pombe; source RHEA
CL(15:1(11Z)/15:1(9Z)/15:1(9Z)/15:1(9Z)) => 2-MLCL(15:1(11Z)/0:0/15:1(9Z)/15:1(11Z)); enzyme: Cardiolipin-specific deacylase 1, mitochondrial; found in 2 microbes, among them Saccharomyces cerevisiae, Schizosaccharomyces pombe; source RHEA
CL(15:1(11Z)/15:1(9Z)/15:1(9Z)/23:1(11Z)) => 2-MLCL(15:1(11Z)/0:0/15:1(9Z)/23:1(11Z)); enzyme: Cardiolipin-specific deacylase 1, mitochondrial; found in 2 microbes, among them Saccharomyces cerevisiae, Schizosaccharomyces pombe; source RHEA
CL(15:1(11Z)/15:1(9Z)/15:1(9Z)/23:1(9Z)) => 2-MLCL(15:1(11Z)/0:0/15:1(9Z)/23:1(9Z)); enzyme: Cardiolipin-specific deacylase 1, mitochondrial; found in 2 microbes, among them Saccharomyces cerevisiae, Schizosaccharomyces pombe; source RHEA
CL(15:1(11Z)/15:1(9Z)/15:1(9Z)/25:0) => 2-MLCL(15:1(11Z)/0:0/15:1(9Z)/25:0); enzyme: Cardiolipin-specific deacylase 1, mitochondrial; found in 2 microbes, among them Saccharomyces cerevisiae, Schizosaccharomyces pombe; source RHEA
CL(15:1(11Z)/15:1(9Z)/15:1(9Z)/25:1(11Z)) => 2-MLCL(15:1(11Z)/0:0/15:1(9Z)/25:1(11Z)); enzyme: Cardiolipin-specific deacylase 1, mitochondrial; found in 2 microbes, among them Saccharomyces cerevisiae, Schizosaccharomyces pombe; source RHEA
CL(15:1(11Z)/15:1(9Z)/15:1(9Z)/25:1(9Z)) => 2-MLCL(15:1(11Z)/0:0/15:1(9Z)/25:1(9Z)); enzyme: Cardiolipin-specific deacylase 1, mitochondrial; found in 2 microbes, among them Saccharomyces cerevisiae, Schizosaccharomyces pombe; source RHEA
CL(15:1(11Z)/15:1(9Z)/15:1(9Z)/27:0) => 2-MLCL(15:1(11Z)/0:0/15:1(9Z)/27:0); enzyme: Cardiolipin-specific deacylase 1, mitochondrial; found in 2 microbes, among them Saccharomyces cerevisiae, Schizosaccharomyces pombe; source RHEA
CL(15:1(11Z)/15:1(9Z)/15:1(9Z)/27:1(11Z)) => 2-MLCL(15:1(11Z)/0:0/15:1(9Z)/27:1(11Z)); enzyme: Cardiolipin-specific deacylase 1, mitochondrial; found in 2 microbes, among them Saccharomyces cerevisiae, Schizosaccharomyces pombe; source RHEA
CL(15:1(11Z)/15:1(9Z)/15:1(9Z)/27:1(9Z)) => 2-MLCL(15:1(11Z)/0:0/15:1(9Z)/27:1(9Z)); enzyme: Cardiolipin-specific deacylase 1, mitochondrial; found in 2 microbes, among them Saccharomyces cerevisiae, Schizosaccharomyces pombe; source RHEA
CL(15:1(11Z)/15:1(9Z)/16:0/16:1(11Z)) => 2-MLCL(15:1(11Z)/0:0/16:0/16:1(11Z)); enzyme: Cardiolipin-specific deacylase 1, mitochondrial; found in 2 microbes, among them Saccharomyces cerevisiae, Schizosaccharomyces pombe; source RHEA
CL(15:1(11Z)/15:1(9Z)/16:0/16:1(9Z)) => 2-MLCL(15:1(11Z)/0:0/16:0/16:1(9Z)); enzyme: Cardiolipin-specific deacylase 1, mitochondrial; found in 2 microbes, among them Saccharomyces cerevisiae, Schizosaccharomyces pombe; source RHEA
CL(15:1(11Z)/15:1(9Z)/16:0/18:0) => 2-MLCL(15:1(11Z)/0:0/16:0/18:0); enzyme: Cardiolipin-specific deacylase 1, mitochondrial; found in 2 microbes, among them Saccharomyces cerevisiae, Schizosaccharomyces pombe; source RHEA
CL(15:1(11Z)/15:1(9Z)/16:0/18:1(11Z)) => 2-MLCL(15:1(11Z)/0:0/16:0/18:1(11Z)); enzyme: Cardiolipin-specific deacylase 1, mitochondrial; found in 2 microbes, among them Saccharomyces cerevisiae, Schizosaccharomyces pombe; source RHEA
CL(15:1(11Z)/15:1(9Z)/16:0/18:1(9Z)) => 2-MLCL(15:1(11Z)/0:0/16:0/18:1(9Z)); enzyme: Cardiolipin-specific deacylase 1, mitochondrial; found in 2 microbes, among them Saccharomyces cerevisiae, Schizosaccharomyces pombe; source RHEA
CL(15:1(11Z)/15:1(9Z)/16:0/20:0) => 2-MLCL(15:1(11Z)/0:0/16:0/20:0); enzyme: Cardiolipin-specific deacylase 1, mitochondrial; found in 2 microbes, among them Saccharomyces cerevisiae, Schizosaccharomyces pombe; source RHEA
CL(15:1(11Z)/15:1(9Z)/16:0/20:1(11Z)) => 2-MLCL(15:1(11Z)/0:0/16:0/20:1(11Z)); enzyme: Cardiolipin-specific deacylase 1, mitochondrial; found in 2 microbes, among them Saccharomyces cerevisiae, Schizosaccharomyces pombe; source RHEA
CL(15:1(11Z)/15:1(9Z)/16:0/20:1(13Z)) => 2-MLCL(15:1(11Z)/0:0/16:0/20:1(13Z)); enzyme: Cardiolipin-specific deacylase 1, mitochondrial; found in 2 microbes, among them Saccharomyces cerevisiae, Schizosaccharomyces pombe; source RHEA
CL(15:1(11Z)/15:1(9Z)/16:0/22:0) => 2-MLCL(15:1(11Z)/0:0/16:0/22:0); enzyme: Cardiolipin-specific deacylase 1, mitochondrial; found in 2 microbes, among them Saccharomyces cerevisiae, Schizosaccharomyces pombe; source RHEA
CL(15:1(11Z)/15:1(9Z)/16:0/22:1(11Z)) => 2-MLCL(15:1(11Z)/0:0/16:0/22:1(11Z)); enzyme: Cardiolipin-specific deacylase 1, mitochondrial; found in 2 microbes, among them Saccharomyces cerevisiae, Schizosaccharomyces pombe; source RHEA
CL(15:1(11Z)/15:1(9Z)/16:0/22:1(9Z)) => 2-MLCL(15:1(11Z)/0:0/16:0/22:1(9Z)); enzyme: Cardiolipin-specific deacylase 1, mitochondrial; found in 2 microbes, among them Saccharomyces cerevisiae, Schizosaccharomyces pombe; source RHEA
CL(15:1(11Z)/15:1(9Z)/16:0/24:0) => 2-MLCL(15:1(11Z)/0:0/16:0/24:0); enzyme: Cardiolipin-specific deacylase 1, mitochondrial; found in 2 microbes, among them Saccharomyces cerevisiae, Schizosaccharomyces pombe; source RHEA
CL(15:1(11Z)/15:1(9Z)/16:0/24:1(11Z)) => 2-MLCL(15:1(11Z)/0:0/16:0/24:1(11Z)); enzyme: Cardiolipin-specific deacylase 1, mitochondrial; found in 2 microbes, among them Saccharomyces cerevisiae, Schizosaccharomyces pombe; source RHEA
CL(15:1(11Z)/15:1(9Z)/16:0/24:1(9Z)) => 2-MLCL(15:1(11Z)/0:0/16:0/24:1(9Z)); enzyme: Cardiolipin-specific deacylase 1, mitochondrial; found in 2 microbes, among them Saccharomyces cerevisiae, Schizosaccharomyces pombe; source RHEA
CL(15:1(11Z)/15:1(9Z)/16:0/26:0) => 2-MLCL(15:1(11Z)/0:0/16:0/26:0); enzyme: Cardiolipin-specific deacylase 1, mitochondrial; found in 2 microbes, among them Saccharomyces cerevisiae, Schizosaccharomyces pombe; source RHEA
CL(15:1(11Z)/15:1(9Z)/16:0/26:1(11Z)) => 2-MLCL(15:1(11Z)/0:0/16:0/26:1(11Z)); enzyme: Cardiolipin-specific deacylase 1, mitochondrial; found in 2 microbes, among them Saccharomyces cerevisiae, Schizosaccharomyces pombe; source RHEA
CL(15:1(11Z)/15:1(9Z)/16:1(11Z)/18:0) => 2-MLCL(15:1(11Z)/0:0/16:1(11Z)/18:0); enzyme: Cardiolipin-specific deacylase 1, mitochondrial; found in 2 microbes, among them Saccharomyces cerevisiae, Schizosaccharomyces pombe; source RHEA
CL(15:1(11Z)/15:1(9Z)/16:1(11Z)/18:1(11Z)) => 2-MLCL(15:1(11Z)/0:0/16:1(11Z)/18:1(11Z)); enzyme: Cardiolipin-specific deacylase 1, mitochondrial; found in 2 microbes, among them Saccharomyces cerevisiae, Schizosaccharomyces pombe; source RHEA
CL(15:1(11Z)/15:1(9Z)/16:1(11Z)/18:1(9Z)) => 2-MLCL(15:1(11Z)/0:0/16:1(11Z)/18:1(9Z)); enzyme: Cardiolipin-specific deacylase 1, mitochondrial; found in 2 microbes, among them Saccharomyces cerevisiae, Schizosaccharomyces pombe; source RHEA
CL(15:1(11Z)/15:1(9Z)/16:1(11Z)/20:0) => 2-MLCL(15:1(11Z)/0:0/16:1(11Z)/20:0); enzyme: Cardiolipin-specific deacylase 1, mitochondrial; found in 2 microbes, among them Saccharomyces cerevisiae, Schizosaccharomyces pombe; source RHEA
CL(15:1(11Z)/15:1(9Z)/16:1(11Z)/20:1(11Z)) => 2-MLCL(15:1(11Z)/0:0/16:1(11Z)/20:1(11Z)); enzyme: Cardiolipin-specific deacylase 1, mitochondrial; found in 2 microbes, among them Saccharomyces cerevisiae, Schizosaccharomyces pombe; source RHEA
CL(15:1(11Z)/15:1(9Z)/16:1(11Z)/20:1(13Z)) => 2-MLCL(15:1(11Z)/0:0/16:1(11Z)/20:1(13Z)); enzyme: Cardiolipin-specific deacylase 1, mitochondrial; found in 2 microbes, among them Saccharomyces cerevisiae, Schizosaccharomyces pombe; source RHEA
CL(15:1(11Z)/15:1(9Z)/16:1(11Z)/22:0) => 2-MLCL(15:1(11Z)/0:0/16:1(11Z)/22:0); enzyme: Cardiolipin-specific deacylase 1, mitochondrial; found in 2 microbes, among them Saccharomyces cerevisiae, Schizosaccharomyces pombe; source RHEA
CL(15:1(11Z)/15:1(9Z)/16:1(11Z)/22:1(11Z)) => 2-MLCL(15:1(11Z)/0:0/16:1(11Z)/22:1(11Z)); enzyme: Cardiolipin-specific deacylase 1, mitochondrial; found in 2 microbes, among them Saccharomyces cerevisiae, Schizosaccharomyces pombe; source RHEA
CL(15:1(11Z)/15:1(9Z)/16:1(11Z)/22:1(9Z)) => 2-MLCL(15:1(11Z)/0:0/16:1(11Z)/22:1(9Z)); enzyme: Cardiolipin-specific deacylase 1, mitochondrial; found in 2 microbes, among them Saccharomyces cerevisiae, Schizosaccharomyces pombe; source RHEA
CL(15:1(11Z)/15:1(9Z)/16:1(11Z)/24:0) => 2-MLCL(15:1(11Z)/0:0/16:1(11Z)/24:0); enzyme: Cardiolipin-specific deacylase 1, mitochondrial; found in 2 microbes, among them Saccharomyces cerevisiae, Schizosaccharomyces pombe; source RHEA
CL(15:1(11Z)/15:1(9Z)/16:1(11Z)/24:1(11Z)) => 2-MLCL(15:1(11Z)/0:0/16:1(11Z)/24:1(11Z)); enzyme: Cardiolipin-specific deacylase 1, mitochondrial; found in 2 microbes, among them Saccharomyces cerevisiae, Schizosaccharomyces pombe; source RHEA
CL(15:1(11Z)/15:1(9Z)/16:1(11Z)/24:1(9Z)) => 2-MLCL(15:1(11Z)/0:0/16:1(11Z)/24:1(9Z)); enzyme: Cardiolipin-specific deacylase 1, mitochondrial; found in 2 microbes, among them Saccharomyces cerevisiae, Schizosaccharomyces pombe; source RHEA
CL(15:1(11Z)/15:1(9Z)/16:1(11Z)/26:0) => 2-MLCL(15:1(11Z)/0:0/16:1(11Z)/26:0); enzyme: Cardiolipin-specific deacylase 1, mitochondrial; found in 2 microbes, among them Saccharomyces cerevisiae, Schizosaccharomyces pombe; source RHEA
CL(15:1(11Z)/15:1(9Z)/16:1(11Z)/26:1(11Z)) => 2-MLCL(15:1(11Z)/0:0/16:1(11Z)/26:1(11Z)); enzyme: Cardiolipin-specific deacylase 1, mitochondrial; found in 2 microbes, among them Saccharomyces cerevisiae, Schizosaccharomyces pombe; source RHEA
CL(15:1(11Z)/15:1(9Z)/16:1(9Z)/18:0) => 2-MLCL(15:1(11Z)/0:0/16:1(9Z)/18:0); enzyme: Cardiolipin-specific deacylase 1, mitochondrial; found in 2 microbes, among them Saccharomyces cerevisiae, Schizosaccharomyces pombe; source RHEA
CL(15:1(11Z)/15:1(9Z)/16:1(9Z)/18:1(11Z)) => 2-MLCL(15:1(11Z)/0:0/16:1(9Z)/18:1(11Z)); enzyme: Cardiolipin-specific deacylase 1, mitochondrial; found in 2 microbes, among them Saccharomyces cerevisiae, Schizosaccharomyces pombe; source RHEA
CL(15:1(11Z)/15:1(9Z)/16:1(9Z)/18:1(9Z)) => 2-MLCL(15:1(11Z)/0:0/16:1(9Z)/18:1(9Z)); enzyme: Cardiolipin-specific deacylase 1, mitochondrial; found in 2 microbes, among them Saccharomyces cerevisiae, Schizosaccharomyces pombe; source RHEA
CL(15:1(11Z)/15:1(9Z)/16:1(9Z)/20:0) => 2-MLCL(15:1(11Z)/0:0/16:1(9Z)/20:0); enzyme: Cardiolipin-specific deacylase 1, mitochondrial; found in 2 microbes, among them Saccharomyces cerevisiae, Schizosaccharomyces pombe; source RHEA
CL(15:1(11Z)/15:1(9Z)/16:1(9Z)/20:1(11Z)) => 2-MLCL(15:1(11Z)/0:0/16:1(9Z)/20:1(11Z)); enzyme: Cardiolipin-specific deacylase 1, mitochondrial; found in 2 microbes, among them Saccharomyces cerevisiae, Schizosaccharomyces pombe; source RHEA
CL(15:1(11Z)/15:1(9Z)/16:1(9Z)/20:1(13Z)) => 2-MLCL(15:1(11Z)/0:0/16:1(9Z)/20:1(13Z)); enzyme: Cardiolipin-specific deacylase 1, mitochondrial; found in 2 microbes, among them Saccharomyces cerevisiae, Schizosaccharomyces pombe; source RHEA
CL(15:1(11Z)/15:1(9Z)/16:1(9Z)/22:0) => 2-MLCL(15:1(11Z)/0:0/16:1(9Z)/22:0); enzyme: Cardiolipin-specific deacylase 1, mitochondrial; found in 2 microbes, among them Saccharomyces cerevisiae, Schizosaccharomyces pombe; source RHEA
CL(15:1(11Z)/15:1(9Z)/16:1(9Z)/22:1(11Z)) => 2-MLCL(15:1(11Z)/0:0/16:1(9Z)/22:1(11Z)); enzyme: Cardiolipin-specific deacylase 1, mitochondrial; found in 2 microbes, among them Saccharomyces cerevisiae, Schizosaccharomyces pombe; source RHEA
CL(15:1(11Z)/15:1(9Z)/16:1(9Z)/22:1(9Z)) => 2-MLCL(15:1(11Z)/0:0/16:1(9Z)/22:1(9Z)); enzyme: Cardiolipin-specific deacylase 1, mitochondrial; found in 2 microbes, among them Saccharomyces cerevisiae, Schizosaccharomyces pombe; source RHEA
CL(15:1(11Z)/15:1(9Z)/16:1(9Z)/24:0) => 2-MLCL(15:1(11Z)/0:0/16:1(9Z)/24:0); enzyme: Cardiolipin-specific deacylase 1, mitochondrial; found in 2 microbes, among them Saccharomyces cerevisiae, Schizosaccharomyces pombe; source RHEA
CL(15:1(11Z)/15:1(9Z)/16:1(9Z)/24:1(11Z)) => 2-MLCL(15:1(11Z)/0:0/16:1(9Z)/24:1(11Z)); enzyme: Cardiolipin-specific deacylase 1, mitochondrial; found in 2 microbes, among them Saccharomyces cerevisiae, Schizosaccharomyces pombe; source RHEA
CL(15:1(11Z)/15:1(9Z)/16:1(9Z)/24:1(9Z)) => 2-MLCL(15:1(11Z)/0:0/16:1(9Z)/24:1(9Z)); enzyme: Cardiolipin-specific deacylase 1, mitochondrial; found in 2 microbes, among them Saccharomyces cerevisiae, Schizosaccharomyces pombe; source RHEA